omega-Conotoxin GVIA
Rattus norvegicus, Comparative Toxicogenomics Database, MeSH D020866

Interactions in context:
- omega-Conotoxin GVIA inhibits the reaction [methoxyacetic acid results in increased expression of and results in increased secretion of CLU protein] (PMID 14656996)
- [Nifedipine co-treated with omega-Conotoxin GVIA co-treated with omega-Agatoxin IVA] inhibits the reaction [Potassium Chloride affects the expression of FOS mRNA] (PMID 20211981)
- [Nifedipine co-treated with omega-Conotoxin GVIA co-treated with omega-Agatoxin IVA] promotes the reaction [Potassium Chloride results in increased expression of KCNA1 mRNA] (PMID 20211981)
- [Nifedipine co-treated with omega-Conotoxin GVIA co-treated with omega-Agatoxin IVA] inhibits the reaction [Potassium Chloride results in increased expression of KCNC3 mRNA] (PMID 20211981)
- omega-Conotoxin GVIA inhibits the reaction [Potassium Chloride results in increased secretion of SCT protein] (PMID 16888165)
- omega-Conotoxin GVIA inhibits the reaction [SNCA protein results in increased uptake of Calcium] (PMID 17179863)
- omega-Conotoxin GVIA inhibits the reaction [Potassium results in increased secretion of TAC1 protein modified form] (PMID 2325850)

Effects on cell and tissue processes:
- omega-Conotoxin GVIA affects dopamine metabolic process, in Corpus Striatum (PMID 36427774)
- [omega-Conotoxin GVIA affects dopamine metabolic process] which results in decreased secretion of 3,4-Dihydroxyphenylacetic Acid, in Corpus Striatum (PMID 36427774)
- [omega-Conotoxin GVIA co-treated with phosphinothricin] affects dopamine metabolic process, in Corpus Striatum (PMID 36427774)
- [[omega-Conotoxin GVIA co-treated with phosphinothricin] affects dopamine metabolic process] which results in decreased secretion of 3,4-Dihydroxyphenylacetic Acid, in Corpus Striatum (PMID 36427774)
- [[omega-Conotoxin GVIA co-treated with phosphinothricin] affects dopamine metabolic process] which results in increased secretion of Homovanillic Acid, in Corpus Striatum (PMID 36427774)
- omega-Conotoxin GVIA inhibits the reaction [phosphinothricin results in increased dopamine secretion], in Corpus Striatum (PMID 36427774)
- omega-Conotoxin GVIA inhibits the reaction [Baclofen results in decreased excitatory postsynaptic potential], in Suprachiasmatic Nucleus, Neurons (PMID 16709723)
- omega-Conotoxin GVIA inhibits the reaction [[4-Aminopyridine co-treated with Calcium Chloride] results in increased glutamate secretion], in Cerebral Cortex, Synaptosomes (PMID 33621091)
- omega-Conotoxin GVIA inhibits the reaction [S-Nitroso-N-Acetylpenicillamine results in decreased monoatomic ion transport], in Urinary Bladder, Neurons, Afferent, Cells, Cultured (PMID 11431511)
- cycloheterophyllin promotes the reaction [omega-Conotoxin GVIA inhibits the reaction [4-Aminopyridine results in increased positive regulation of glutamate secretion, neurotransmission]], in Hippocampus, Synaptosomes (PMID 31264847)
- omega-Conotoxin GVIA inhibits the reaction [4-Aminopyridine results in increased positive regulation of glutamate secretion, neurotransmission], in Hippocampus, Synaptosomes (PMID 31264847)
- 5-(3-chloro-4-fluorophenyl)-3-methyl-3-(pyrimidin-5-ylmethyl)-1-(1H-1,2,4-triazol-3-yl)-1,3-dihydro-2H-indol-2-one inhibits the reaction [omega-Conotoxin GVIA affects positive regulation of voltage-gated calcium channel activity], in Ganglia, Spinal, Neurons (PMID 20439438)
- omega-Conotoxin GVIA affects positive regulation of voltage-gated calcium channel activity, in Ganglia, Spinal, Neurons (PMID 20439438)
